Multimodal SDT for HCC treatment
Recent Advances and Future Directions in Sonodynamic Therapy for Cancer Treatment. Priyankan Datta, et al. BME Front. 2024 Dec 27;2024(NA). PMC11671681, F12

Multimodal SDT for HCC treatment. (A) HMME sensitizer is combined with doxorubicin for SDT-chemotherapy. Redrawn from [86] using Biorender. (B) Combination of Cas9/single-guide RNA (sgRNA) with HMME shows a promising antitumor effect due to the knockdown of the NFE2L2 transcription factor, which plays an important role in the reduction of oxidative stress and prevents cell damage. This image is reproduced with permission from [87]. https://creativecommons.org/licenses/by-nc-nd/4.0/ (C) The application of IR820 sensitizer dye within the NB in combination with PI-103 shows a synergistic effect due to its inhibitory nature in the PI3K/ mTOR signaling pathway. This image is reproduced with permission from [88]. http://creativecommons.org/licenses/by-nc/3.0/. (D) si-NUDT1 is used with polythiophene, which shows a substantial antitumor effect due to the silencing of the NUDT1 gene and the singlet oxygen as well as ROS generation during ultrasound application. This image is reproduced (adapted) with permission from [89], Copyright 2024, American Chemical Society

Text mining of the figure suggests these Homo sapiens genes: HP, BCHE, AATF, AKT1, AKT2, AKT3, RORC, PAM, MYCBP2
